# Acetylaminonitropropoxybenzene
KEGG drug D07553
Also called: 5'-Nitro-2'-propoxyacetanilid; Falimint (TN)

Properties
Formula: C11H14N2O4
Exact mass: 238.0954
Mol weight: 238.24

Efficacy
Anti-inflammatory

Cross-references
CAS: 553-20-8
PubChem: 96024439
LigandBox: D07553
NIKKAJI: J10.628C
